IL1RL2: pathway-derived functional interactions
Reactome functional interaction network. Organism: Homo sapiens.

- IL1RL2 inhibits (-) [inhibition, same complex, shared input] IL1RAP, IL36A, IL36B, IL36G.
- IL1RL2 is functionally linked, without direction, to [same complex, same reaction, shared input] IL1F10.
- IL1RL2 is inhibited by (-) [inhibition, same complex, same reaction, shared input] IL36RN.